LRRC14: innate immunity interactions
Curated in InnateDB. Organism: Homo sapiens.

- CUL3 interacts with LRRC14 (physical association). anti tag coimmunoprecipitation, epithelial cell, embryonic kidney cell line, PMID 21145461